Pathway figure: JAK/STAT of all trades: linking inflammation with cancer development, tumor progression and therapy resistance
Paper: JAK/STAT of all trades: linking inflammation with cancer development, tumor progression and therapy resistance. Hatem E Sabaawy, et al. Carcinogenesis. 2021 Dec;42(12):1411-1419. PMC8727737, F1

Caption: Pathways activating JAK/STAT signaling. The JAK–STAT pathway is activated by diverse receptors, including those for IL-6 and IL-6 family cytokines, RTKs, G-protein-coupled receptors, toll-like receptors (TLRs), hormone receptors and the intracellular kinases, Src and protein kinase C. Activated STAT induces a genetic program that promotes various cellular processes that are depicted in the lower part of the diagram, including cancer therapy resistance, inflammation, apoptosis, cell motility, immunosurveillance, stemness, survival, stress response and cell proliferation.
